L-lysine biosynthesis via DAP pathway in Brucella melitensis biotype 1 (strain ATCC 23456 / CCUG 17765 / NCTC 10094 / 16M)

Class: Amino-acid biosynthesis

Sub-pathway: (S)-tetrahydrodipicolinate from L-aspartate
Step 3 of 4: 4-hydroxy-tetrahydrodipicolinate synthase, gene dapA (BMEI1301), UniProt Q8YG60, EC 4.3.3.7
  L-aspartate 4-semialdehyde + pyruvate = (2S,4S)-4-hydroxy-2,3,4,5-tetrahydrodipicolinate + H2O + H(+) [RHEA:34171]
  Location: Cytoplasm
  Evidence for the pathway: by sequence model
Step 4 of 4: 4-hydroxy-tetrahydrodipicolinate reductase, gene dapB (BMEII0249), UniProt Q8YDC8, EC 1.17.1.8
  (S)-2,3,4,5-tetrahydrodipicolinate + NAD(+) + H2O = (2S,4S)-4-hydroxy-2,3,4,5-tetrahydrodipicolinate + NADH + H(+) [RHEA:35323]
  (S)-2,3,4,5-tetrahydrodipicolinate + NADP(+) + H2O = (2S,4S)-4-hydroxy-2,3,4,5-tetrahydrodipicolinate + NADPH + H(+) [RHEA:35331]
  Location: Cytoplasm
  Evidence for the pathway: by sequence model

Sub-pathway: LL-2,6-diaminopimelate from (S)-tetrahydrodipicolinate (succinylase route)
Step 1 of 3: 2,3,4,5-tetrahydropyridine-2,6-dicarboxylate N-succinyltransferase, gene dapD (BMEII0270), UniProt Q8YDA8, EC 2.3.1.117
  (S)-2,3,4,5-tetrahydrodipicolinate + succinyl-CoA + H2O = (S)-2-succinylamino-6-oxoheptanedioate + CoA [RHEA:17325]
  Location: Cytoplasm
  Evidence for the pathway: by sequence model
Step 3 of 3: Succinyl-diaminopimelate desuccinylase, gene dapE (BMEII0268), UniProt Q8YDB0, EC 3.5.1.18
  N-succinyl-(2S,6S)-2,6-diaminopimelate + H2O = (2S,6S)-2,6-diaminopimelate + succinate [RHEA:22608]
  Cofactors: Zn(2+), Co(2+)
  Evidence for the pathway: by sequence model

Sub-pathway: DL-2,6-diaminopimelate from LL-2,6-diaminopimelate
Step 1 of 1: Diaminopimelate epimerase, gene dapF (BMEI0133), UniProt Q8YJF0, EC 5.1.1.7
  (2S,6S)-2,6-diaminopimelate = meso-2,6-diaminopimelate [RHEA:15393]
  Location: Cytoplasm
  Function: Catalyzes the stereoinversion of LL-2,6-diaminopimelate (L,L-DAP) to meso-diaminopimelate (meso-DAP), a precursor of L-lysine and an essential component of the bacterial peptidoglycan.
  Evidence for the pathway: by sequence model
